A KEGG ortholog group

Reactions catalysed
RX + Glutathione <=> Halide + R-S-Glutathione (R03522)
(1R,2S)-Naphthalene 1,2-oxide + Glutathione <=> (1R)-Hydroxy-(2R)-glutathionyl-1,2-dihydronaphthalene (R07002)
(1S,2R)-Naphthalene 1,2-oxide + Glutathione <=> (1R)-Glutathionyl-(2R)-hydroxy-1,2-dihydronaphthalene (R07003)
(1S,2R)-Naphthalene 1,2-oxide + Glutathione <=> (1S)-Hydroxy-(2S)-glutathionyl-1,2-dihydronaphthalene (R07004)
1-Nitronaphthalene-7,8-oxide + Glutathione <=> 1-Nitro-7-hydroxy-8-glutathionyl-7,8-dihydronaphthalene (R07023)
1-Nitronaphthalene-7,8-oxide + Glutathione <=> 1-Nitro-7-glutathionyl-8-hydroxy-7,8-dihydronaphthalene (R07024)
1-Nitronaphthalene-5,6-oxide + Glutathione <=> 1-Nitro-5-hydroxy-6-glutathionyl-5,6-dihydronaphthalene (R07025)
1-Nitronaphthalene-5,6-oxide + Glutathione <=> 1-Nitro-5-glutathionyl-6-hydroxy-5,6-dihydronaphthalene (R07026)
Bromobenzene-3,4-oxide + Glutathione <=> 3,4-Dihydro-3-hydroxy-4-S-glutathionyl bromobenzene (R07069)
Bromobenzene-2,3-oxide + Glutathione <=> 2,3-Dihydro-2-S-glutathionyl-3-hydroxy bromobenzene (R07070)
Benzo[a]pyrene-4,5-oxide + Glutathione <=> 4,5-Dihydro-4-hydroxy-5-S-glutathionyl-benzo[a]pyrene (R07083)
Benzo[a]pyrene-7,8-dihydrodiol + Glutathione <=> 7,8-Dihydro-7-hydroxy-8-S-glutathionyl-benzo[a]pyrene + H2O (R07084)
2,2-Dichloroacetaldehyde + Glutathione <=> S-(2,2-Dichloro-1-hydroxy)ethyl glutathione (R07091)
1,1-Dichloroethylene epoxide + Glutathione <=> 2-(S-Glutathionyl)acetyl chloride + Hydrochloric acid (R07092)
Chloroacetyl chloride + Glutathione <=> S-(2-Chloroacetyl)glutathione + Hydrochloric acid (R07093)
2-(S-Glutathionyl)acetyl chloride + Glutathione <=> 2-(S-Glutathionyl)acetyl glutathione + Hydrochloric acid (R07094)
Trichloroethene + Glutathione <=> S-(1,2-Dichlorovinyl)glutathione + Hydrochloric acid (R07100)
1,2-Dibromoethane + Glutathione + H+ <=> Glutathione episulfonium ion + 2 Hydrobromic acid (R07113)
2-Bromoacetaldehyde + Glutathione <=> S-(Formylmethyl)glutathione + Hydrobromic acid (R07116)
Aldophosphamide + Glutathione <=> 4-Glutathionyl cyclophosphamide + H2O (R08280)
Aflatoxin B1-exo-8,9-epoxide + Glutathione <=> Aflatoxin B1exo-8,9-epoxide-GSH (R09409)
Hepatotoxins + Glutathione <=> R-S-Glutathione (R11905)

Pathways
Glutathione metabolism (map00480)
Metabolism of xenobiotics by cytochrome P450 (map00980)
Drug metabolism - cytochrome P450 (map00982)
Drug metabolism - other enzymes (map00983)
Metabolic pathways (map01100)
Platinum drug resistance (map01524)
Pathways in cancer (map05200)
Chemical carcinogenesis - DNA adducts (map05204)
Prostate cancer (map05215)
Hepatocellular carcinoma (map05225)
Fluid shear stress and atherosclerosis (map05418)

Diseases
Prostate cancer (H00024)

Functional classification
KEGG Orthology (KO) > Brite Hierarchies > Protein families: signaling and cellular processes > Transporters
Enzymes > 2. Transferases > 2.5  Transferring alkyl or aryl groups, other than methyl groups > 2.5.1  Transferring alkyl or aryl groups, other than methyl groups (only sub-subclass identified to date) > 2.5.1.18  glutathione transferase
Transporters > Other transporters > Pores ion channels

Name of this ortholog: glutathione S-transferase P
KEGG ortholog K23790
Symbol: GSTP
EC: 2.5.1.18

Genes in model organisms
Homo sapiens (human): GSTP1
Mus musculus (house mouse): Gstp-ps, Gstp2, Gstp1, Gstp3
Caenorhabditis elegans (nematode): gst-25, gst-1, gst-41, gst-23, gst-10
Rattus norvegicus (rat): 100911464, Gstp1, Gstp3
Danio rerio (zebrafish): gstp1.1, gstp1.2

Cross-references
GO: 0004364

References
Kano T et al. Structure and expression of a human class pi glutathione S-transferase messenger RNA. Cancer Res 47:5626-30 (1987) PMID:3664469
